# FGR protein (gene FGR, UniProt A5PKG9, BMDBP00180)

Organism: Bos taurus
Type: enzyme
General function: Involved in ATP binding

## Associated metabolites
ADP; Phosphate